MNXR113841: meso-2,3-butanediol:NAD+ oxidoreductase [(R)-acetoin forming]

Reaction: NADH (MNXM10) + H(+) (MNXM1) + (R)-acetoin (MNXM664) = NAD(+) (MNXM8) + (R,S)-butane-2,3-diol (MNXM9502)
Mass and charge balanced.
Compounds:
- NADH (MNXM10; chebi:57945), C21H27N7O14P2, charge -2, SMILES NC(=O)C1=CN([C@@H]2O[C@H](COP(=O)([O-])OP(=O)([O-])OC[C@H]3O[C@@H](N4C=NC5=C4N=CN=C5N)[C@H](O)[C@@H]3O)[C@@H](O)[C@H]2O)C=CC1
- H(+) (MNXM1; mnx:PROTON), H, charge 1, SMILES [H+]
- (R)-acetoin (MNXM664; chebi:15686), C4H8O2, charge 0, SMILES CC(=O)[C@@H](C)O
- NAD(+) (MNXM8; chebi:57540), C21H26N7O14P2, charge -1, SMILES NC(=O)C1=CC=C[N+]([C@@H]2O[C@H](COP(=O)([O-])OP(=O)([O-])OC[C@H]3O[C@@H](N4C=NC5=C4N=CN=C5N)[C@H](O)[C@@H]3O)[C@@H](O)[C@H]2O)=C1
- (R,S)-butane-2,3-diol (MNXM9502; chebi:75460), C4H10O2, charge 0, SMILES C[C@H](O)[C@@H](C)O
EC numbers: 1.1.1; 1.1.1.-; 1.1.1.4 ((R,R)-butanediol dehydrogenase)

The same reaction in each source database:
- KEGG R10505 (meso-2,3-butanediol:NAD+ oxidoreductase [(R)-acetoin forming]): meso-2,3-Butanediol + NAD+ <=> (R)-Acetoin + NADH + H+
- MetaCyc RXN-11035: (R,S)-2,3-butanediol + NAD+ <=> (R)-acetoin + NADH + H+
- Rhea 75423: (R,S)-butane-2,3-diol + NAD(+) = (R)-acetoin + NADH + H(+)
- ModelSEED rxn21329 (RXN-11035.c; meso-2,3-butanediol:NAD+ oxidoreductase [(R)-acetoin forming]): NAD + (R,S)-2,3-butanediol = NADH + H+ + (R)-Acetoin
